MNXR168022: reaction in the MetaNetX namespace

Reaction: a 1-O-(1Z-alkenyl)-sn-glycero-3-phosphate + choline = a 1-O-(1Z-alkenyl)-sn-glycero-3-phosphocholine + H2O
Not balanced or not checked.
Compounds:
- a 1-O-(1Z-alkenyl)-sn-glycero-3-phosphate (MNXM1107813; chebi:77283), C5H8O6P*, charge -2, SMILES [*]/C=C\OC[C@@H](O)COP(=O)([O-])[O-]
- choline (MNXM90; chebi:15354), C5H14NO, charge 1, SMILES C[N+](C)(C)CCO
- a 1-O-(1Z-alkenyl)-sn-glycero-3-phosphocholine (MNXM1107884; chebi:77287), C10H21NO6P*, charge 0, SMILES [*]/C=C\OC[C@@H](O)COP(=O)([O-])OCC[N+](C)(C)C
- H2O (WATER; mnx:WATER), H2O, charge 0, SMILES [H]O[H]

The same reaction in each source database:
- Rhea 41588: a 1-O-(1Z-alkenyl)-sn-glycero-3-phosphocholine + H2O = a 1-O-(1Z-alkenyl)-sn-glycero-3-phosphate + choline + H(+)
